Curated chemical-gene interactions, Comparative Toxicogenomics Database
Organism: Homo sapiens

The compound results in decreased expression of protein:
- BCL2, CCND1, CDK4, CDK6 (PMID 31053086)

The compound results in increased activity of protein:
- CNR1, CNR2 (PMID 20522703)

The compound results in decreased phosphorylation of protein:
- AKT1 (PMID 31053086)

The compound results in increased expression of protein:
- BAX (PMID 31053086)

The compound affects the expression of protein:
- CASP3 (PMID 31053086)

Interactions in context:
- the compound affects the reaction [CNR2 protein affects the phosphorylation of AKT1 protein] (PMID 31053086)
- the compound affects the reaction [CNR2 protein affects the expression of BCL2 protein] (PMID 31053086)
- the compound affects the reaction [CNR2 protein affects the expression of CASP3 protein] (PMID 31053086)
- the compound affects the reaction [CNR2 protein affects the phosphorylation of CCND1 protein] (PMID 31053086)
- the compound affects the reaction [Rimonabant binds to CNR1 protein] (PMID 20522703)
- the compound binds to and results in increased activity of CNR2 protein (PMID 18666769)
- the compound inhibits the reaction [3-(2-hydroxy-4-(1,1-dimethylheptyl)phenyl)-4-(3-hydroxypropyl)cyclohexanol binds to CNR2 protein] (PMID 20522703)

Effects on cell and tissue processes:
- the compound results in increased apoptotic process, in Hep G2 Cells (PMID 31053086)
- the compound results in increased apoptotic process, in Liver, Cell Line, Tumor (PMID 31053086)
- the compound results in decreased cell chemotaxis, in Hep G2 Cells (PMID 31053086)
- the compound results in decreased cell chemotaxis, in Liver, Cell Line, Tumor (PMID 31053086)
- the compound results in decreased cell migration, in Hep G2 Cells (PMID 31053086)
- the compound results in decreased cell migration, in Liver, Cell Line, Tumor (PMID 31053086)
- the compound affects the reaction [CNR2 protein affects cellular metabolic process], in Hep G2 Cells (PMID 31053086)
- the compound affects the reaction [CNR2 protein affects cellular metabolic process], in Liver, Cell Line, Tumor (PMID 31053086)
- the compound results in decreased cellular metabolic process, in Hep G2 Cells (PMID 31053086)
- the compound results in decreased cellular metabolic process, in Liver, Cell Line, Tumor (PMID 31053086)

Compound: N'-((3Z)-1-(1-hexyl)-2-oxo-1,2-dihydro-3H-indol-3-ylidene)benzohydrazide (MeSH C550670)
